Pathway: hydrogen sulfide biosynthesis
Organism: Salmonella typhi

Class: Sulfur metabolism

Sub-pathway: sulfite from sulfate
Step 1 of 3: Sulfate adenylyltransferase subunit 2, gene cysD (STY3060), UniProt P65673, EC 2.7.7.4
  sulfate + ATP + H(+) = adenosine 5'-phosphosulfate + diphosphate [RHEA:18133]
  Evidence for the pathway: by sequence model
Step 1 of 3: Sulfate adenylyltransferase subunit 1, gene cysN (STY3059), UniProt Q8Z470, EC 2.7.7.4
  sulfate + ATP + H(+) = adenosine 5'-phosphosulfate + diphosphate [RHEA:18133]
  Evidence for the pathway: by sequence model
Step 2 of 3: Adenylyl-sulfate kinase, gene cysC (STY3058), UniProt P63890, EC 2.7.1.25
  adenosine 5'-phosphosulfate + ATP = 3'-phosphoadenylyl sulfate + ADP + H(+) [RHEA:24152]
  Evidence for the pathway: by sequence model
Step 3 of 3: Phosphoadenosine 5'-phosphosulfate reductase, gene cysH (STY3074), UniProt Q8Z460, EC 1.8.4.8
  [thioredoxin]-disulfide + sulfite + adenosine 3',5'-bisphosphate + 2 H(+) = [thioredoxin]-dithiol + 3'-phosphoadenylyl sulfate [RHEA:11724]
  Location: Cytoplasm
  Evidence for the pathway: by sequence model

Sub-pathway: hydrogen sulfide from sulfite (NADPH route)
Step 1 of 1: Sulfite reductase [NADPH] hemoprotein beta-component, gene cysI (STY3075), UniProt Q8Z459, EC 1.8.1.2
  hydrogen sulfide + 3 NADP(+) + 3 H2O = sulfite + 3 NADPH + 4 H(+) [RHEA:13801]
  Cofactors: siroheme, [4Fe-4S] cluster
  Evidence for the pathway: by sequence model
Step 1 of 1: Sulfite reductase [NADPH] flavoprotein alpha-component, gene cysJ (STY3076), UniProt Q8Z458, EC 1.8.1.2
  hydrogen sulfide + 3 NADP(+) + 3 H2O = sulfite + 3 NADPH + 4 H(+) [RHEA:13801]
  Cofactors: FAD, FMN
  Evidence for the pathway: by sequence model
